Organism: Burkholderia orbicola (strain MC0-3)

Member: D-alanine--D-alanine ligase, gene ddl (Bcenmc03_0532), UniProt B1JV80, EC 6.3.2.4
  2 D-alanine + ATP = D-alanyl-D-alanine + ADP + phosphate + H(+) [RHEA:11224]
  Cofactors: Mg(2+), Mn(2+)
  Location: Cytoplasm
  Function: Cell wall formation.
  Evidence for the pathway: by sequence model
Member: Phospho-N-acetylmuramoyl-pentapeptide-transferase, gene mraY (Bcenmc03_0527), UniProt B1JV75, EC 2.7.8.13
  UDP-N-acetyl-alpha-D-muramoyl-L-alanyl-gamma-D-glutamyl-meso-2,6-diaminopimeloyl-D-alanyl-D-alanine + di-trans,octa-cis-undecaprenyl phosphate = di-trans,octa-cis-undecaprenyl diphospho-N-acetyl-alpha-D-muramoyl-L-alanyl-D-glutamyl-meso-2,6-diaminopimeloyl-D-alanyl-D-alanine + UMP [RHEA:28386]
  Cofactors: Mg(2+)
  Location: Cell inner membrane; Multi-pass membrane protein
  Evidence for the pathway: by sequence model
Member: Biosynthetic peptidoglycan transglycosylase, gene mtgA (Bcenmc03_0582), UniProt B1JVD0, EC 2.4.99.28
  [GlcNAc-(1->4)-Mur2Ac(oyl-L-Ala-gamma-D-Glu-L-Lys-D-Ala-D-Ala)](n)-di-trans,octa-cis-undecaprenyl diphosphate + beta-D-GlcNAc-(1->4)-Mur2Ac(oyl-L-Ala-gamma-D-Glu-L-Lys-D-Ala-D-Ala)-di-trans,octa-cis-undecaprenyl diphosphate = [GlcNAc-(1->4)-Mur2Ac(oyl-L-Ala-gamma-D-Glu-L-Lys-D-Ala-D-Ala)](n+1)-di-trans,octa-cis-undecaprenyl diphosphate + di-trans,octa-cis-undecaprenyl diphosphate + H(+) [RHEA:23708]
  Location: Cell inner membrane; Single-pass membrane protein
  Evidence for the pathway: by sequence model
Member: UDP-N-acetylenolpyruvoylglucosamine reductase, gene murB (Bcenmc03_2578), UniProt B1JXG4, EC 1.3.1.98
  UDP-N-acetyl-alpha-D-muramate + NADP(+) = UDP-N-acetyl-3-O-(1-carboxyvinyl)-alpha-D-glucosamine + NADPH + H(+) [RHEA:12248]
  Cofactors: FAD
  Location: Cytoplasm
  Function: Cell wall formation.
  Evidence for the pathway: by sequence model
Member: UDP-N-acetylmuramate--L-alanine ligase, gene murC (Bcenmc03_0531), UniProt B1JV79, EC 6.3.2.8
  UDP-N-acetyl-alpha-D-muramate + L-alanine + ATP = UDP-N-acetyl-alpha-D-muramoyl-L-alanine + ADP + phosphate + H(+) [RHEA:23372]
  Location: Cytoplasm
  Evidence for the pathway: by sequence model
Member: UDP-N-acetylmuramoylalanine--D-glutamate ligase, gene murD (Bcenmc03_0528), UniProt B1JV76, EC 6.3.2.9
  UDP-N-acetyl-alpha-D-muramoyl-L-alanine + D-glutamate + ATP = UDP-N-acetyl-alpha-D-muramoyl-L-alanyl-D-glutamate + ADP + phosphate + H(+) [RHEA:16429]
  Location: Cytoplasm
  Evidence for the pathway: by sequence model
Member: UDP-N-acetylglucosamine--N-acetylmuramyl-(pentapeptide) pyrophosphoryl-undecaprenol N-acetylglucosamine transferase, gene murG (Bcenmc03_0530), UniProt B1JV78, EC 2.4.1.227
  di-trans,octa-cis-undecaprenyl diphospho-N-acetyl-alpha-D-muramoyl-L-alanyl-D-glutamyl-meso-2,6-diaminopimeloyl-D-alanyl-D-alanine + UDP-N-acetyl-alpha-D-glucosamine = di-trans,octa-cis-undecaprenyl diphospho-[N-acetyl-alpha-D-glucosaminyl-(1->4)]-N-acetyl-alpha-D-muramoyl-L-alanyl-D-glutamyl-meso-2,6-diaminopimeloyl-D-alanyl-D-alanine + UDP + H(+) [RHEA:31227]
  Location: Cell inner membrane; Peripheral membrane protein; Cytoplasmic side
  Function: Cell wall formation. Catalyzes the transfer of a GlcNAc subunit on undecaprenyl-pyrophosphoryl-MurNAc-pentapeptide (lipid intermediate I) to form undecaprenyl-pyrophosphoryl-MurNAc-(pentapeptide)GlcNAc (lipid intermediate II).
  Evidence for the pathway: by sequence model

Pathway: peptidoglycan biosynthesis (cell wall biogenesis) in Burkholderia orbicola (strain MC0-3).
